Antiphospholipid syndrome: Complement activation, complement gene mutations, and therapeutic implications
Antiphospholipid syndrome: Complement activation, complement gene mutations, and therapeutic implications. Shruti Chaturvedi, et al. J Thromb Haemost. ;19(3):607-616. PMC8080439, F1

Complement regulation and dysregulation. Complement is activated by three pathways: (1) the lectin pathway, (2) the classical pathway, and (3) the alternative pathway. Importantly, the alternative pathway of complement (APC) also serves as an amplification loop for the lectin and classical pathways, accounting for the majority of complement activation products. The magnitude of APC activation depends on the amplification (green) and the degradation pathways (red). C3 tickover allows C3b to covalently bind to nearby cell surfaces. Once factor B binds to C3b, it is cleaved by factor D to generate the APC C3 convertase (C3bBb). C3bBb cleaves C3 to generate even more C3b setting off the amplification loop. Factor H (H) inhibits C3 amplification; it competes with B for binding to C3b, is a cofactor for factor I-catalyzed cleavage of C3b to iC3b (an opsonin), and accelerates decay of the C3 convertase (C3bBb). In the normal state, these pathways are in homeostasis. Dysregulation, for example from a loss of function mutation in CFH that reduces degradation (red loop), leads to an increase in the amplification loop because degradation of the C3 convertase (C3b.Bb) is blocked, resulting in increased production of complement effectors C3a, C5a and C5b-9 (the membrane attack complex). Additionally, complement amplifying triggers such as infection, surgery, or pregnancy can enhance the activation loop (green) and increase complement activation over the threshold required for clinical disease. (Figure was created using biorender.com.)

Candidate Homo sapiens genes, from OCR of the figure and alias matching: C1S, C4B, C2, C3, C5, MASP1, APC, FH
Candidate Mus musculus genes, from OCR of the figure and alias matching: C4b, C2, C3, Masp1, H20, Apc, fh, fd
